Ligand: compound 18 [PMID: 20873740]
Type: synthetic organic

Targets:
1. cell division cycle 7 [CDC7] (inhibitor, inhibition; pIC50 7.7; human; PMID 20873740)
2. cyclin dependent kinase 9 [CDK9] (inhibitor, inhibition; pIC50 6.4; human; PMID 20873740)
3. TAO kinase 1 [TAOK1] (inhibitor, inhibition; pIC50 6.4; human; PMID 20873740)